Transcription factor: hry (hairy)
Species: Drosophila melanogaster
Database: DroID transcription factor to gene interactions

Targets from modENCODE-24-JAN-11 (3121):
aos, CG6833, nero, scaf, CG7276, CG5323, eIF3c, SNCF, CG6769, CG31223, fz, CG9801, CheA84a, Mitofilin, CG31522, CG12910, vnd, Nek2, CG13185, Pfdn5, dnc, Dhc62B, Sema1b, Axn, atos,
Dlg5, alt, RnrS, CG34313, Tl, CG10914, CG7168, dac, CG3156, lilli, FBgn0034133, eEF2, mrj, FBgn0032679, Clamp, CG34214, Lk6, msk, Dpm3, CG7943, CG3652, lawc, Rop, CG10445, CG14907,
Tssk, CG12391, Pp2A-29B, Cdc37, CG9922, CG9776, CG3815, mRpL3, ArfGAP3, Hmr, RpL7-like, Nmnat, CG34149, mib1, CG3308, ato, Lnk, CG8034, rb, Strn-Mlck, alpha-Spec, Rtel1, CG7453, CG3634, hppy,
Arf1, E(spl)m7-HLH, CG33169, upd2, lncRNA:CR13130, Prp16, dlg1, CG33995, mts, RpL37A, sofe, CG12301, CG15561, Bin1, Polr1D, Sf3b2, Sry-alpha, Polr3B, CG14339, Skp2, Hr96, ncm, dos, Miro, Sirt4,
CG4679, Dyb, Eaf6, Eip75B, Vps28, noi, Nmda1, mRpS18A, CG2211, nclb, CG7394, Surf4, S, aux, CG14186, sens, CG5276, FBgn0029128, Fibp, CG14965, RpL13, Enoph, Cul2, CG1024, Yip1d1,
fs(1)N, Mbs, l(1)G0020, NANS, lncRNA:CR34044, CG30109, ND-B15, rudhira, kni, MRG15, disp, Cypl, CG11586, Nrx-IV, D1, CG16959, sax, Nup35, Fkbp39, Spn, CG32452, Hrb27C, rg, Ostgamma, insv,
CG4293, ocn, MED7, SmD3, fs(1)K10, Nnf1a, elav, CG31776, SMC5, brk, sowah, btn, stg, CG1789, Su(var)205, gsb, CG3552, Nle, Kr-h2, Ibf1, Blimp-1, Rheb, pHCl-1, mRpS16, psq,
fab1, ps, Tudor-SN, CG4041, sun, CG5815, mxc, Phyhd1, drk, cue, CG2854, Mad1, tio, CG12341, Edem1, Rme-8, CG34133, gpp, Cyfip, EMC1, Deaf1, Alg1, Bruce, CG7139, phtm,
ECSIT, CG10927, flw, pes, CG3788, Nt5b, AnxB11, FBgn0262742, Gmap, Lac, inaE, mRpS18C, Bx, CG6023, Vps33B, Ntf-2, trr, CG7006, Fer2LCH, ocm, CG6153, cyp33, CG13287, Nop60B, CG1116,
Dpm2, CG14111, CG42568, CG10098, CG9795, HERC2, CG4281, hebe, Atx2, fwe, gNacalpha, Su(dx), MED4, Liprin-alpha, Doc1, pdm2, Rsbp15, CG12213, PolD2, pAbp, kmr, CG10674, Pez, l(1)G0320, ABCB7,
crb, kdn, neb, levy, EMC3, ltl, ssp, Rm62, vib, Dr, MED9, kz, CG43867, Atg10, Prtl99C, RhoGAP93B, CG5292, CG9175, LanB1, lin-28, Ubr3, CG14646, hydra, CG7115, CG12576,
Golgin245, CG15930, Agpat2, Gp150, Muc14A, jeb, CG11456, CG11109, B52, Socs44A, CG31211, Mettl4, Kr, CG3776, Vps45, east, Arp2, CG3735, Pcyt1, inv, SH3PX1, HDAC4, PIG-C, crn, XNP,
Akap200, Top3alpha, CG5439, CG7239, wntD, CG10948, CoRest, CG10479, Tis11, CG32706, fzr, CG33722, Hey, Dbx, Spec2, Nup98-96, CG30373, CG11811, icln, CG5916, Oatp58Dc, CycC, Snapin, tinc, cv-2,
ERp44, Dsp1, Ocrl, Daxx, CG18858, CG15754, ss, FBgn0259234, CG6424, FBgn0038035, sp3, CG14270, CG7430, CG6051, sm, RpL18A, Sgt1, mas, CG1636, betaCOP, corto, AGO1, tsh, sip3, Ptx1,
CG9004, CG32095, CG4622, sws, eIF2A, Rab10, THADA, CG14074, nht, Ski6, CG6180, sr, tutl, ItgaPS5, sdt, Hyls1, endos, brwl, TAF1C-like, CG3386, CG5554, CG15445, Dcp-1, slou, CG7872,
CG14563, pasi2, Delta, Tfb5, CG14926, Oscillin, CG3065, CG1440, CG1598, eIF1A, TfAP-2, Phb1, eIF4A, mRpL18, Qsox1, CG10283, Cep164, Hsp83, smash, Su(Tpl), Tmtc3, CG13653, Plap, Taf7, blot,
CG13151, CG3857, l(3)87Df, E(spl)mdelta-HLH, TTLL5, Ras64B, Vsx1, CG11839, Zip48C, ATPsynD, CG31344, mRpL24, neur, CG8064, Shc, Cul4, CG14194, sta, pk, Ssb-c31a, mdy, Ote, CG1463, CG3942, Bacc,
Sp1, Glut4EF, CG15358, RpS14b, eya, bbc, mthl14, Sws1, Secp43, Grip128, mub, m, eIF3a, PAN2, Prosbeta2R2, abd-A, CAH3, CSN6, ZIPIC, HmgZ, crol, PGAP2, Caf1-105, mRpL55, Polr3D,
Osi7, CG7920, CG12659, Rab30, Akt, CG31612, Dus2, xit, Cdc50, Ser, robo2, dop, CG11279, jbug, sca, ATPsynC, CG12134, Aatf, ppk29, Orc6, Sas10, Snap24, slmb, NFAT, CG8490,
Sox14, CG12849, sgg, CG10804, CG1640, Fife, eIF2alpha, hdm, Ptp61F, CG8243, Hers, CG9030, BNIP3, ArgRS, CG14442, CG34228, Ndfip, c12.2, Cap-D2, FBgn0030294, aus, Cyp310a1, Exo84, Rab3-GAP, hbn,
CG8839, pic, comm2, ari-2, CG3907, miple2, Edg78E, Kap-alpha3, PH4alphaEFB, Ca-alpha1T, Task7, CG11200, Patronin, Nuak, spin, CG33230, eIF3f2, Ire1, Syt14, CG5674, NdufV3, FBgn0038341, Dpy-30L1, CG31922, Nup205,
D, Golgin97, ATPsyngamma, Su(z)2, CG14995, aop, CG9849, Eglp4, mRpS14, magu, Prat, hrg, CG2794, CycA, NetA, E(spl)m5-HLH, Nmd3, sd, Rpt5, Spase22-23, Nemp, Membrin, msb1l, stc, FBgn0050007,
CG15386, FBgn0261014, fry, Polr2A, Glys, Zwilch, CG14005, Taf8, Incenp, arr, FBgn0014002, Clbn, CG9752, IntS6, tal-1A, HPS4, CycG, Zw10, Smyd4-4, FBgn0261241, CG18536, Vsx2, MTPAP, Mrm2, htk,
mir-34, CkIIbeta, Usp2, Eip63E, tal-AA, Atg5, asf1, CG9581, PIG-N, Fsn, bel, Npc1a, Non2, p24-1, CG3655, SF2, chk, PIG-L, CG11563, CG2321, Nph, CG31687, Chchd3, CG7945, CG6664,
CG34348, Ppt1, E2f1, RPA1, Pex19, Atg8a, nanos, CG1273, sgl, Cdc42, RhoGAP68F, CG1703, Ptr, CG2162, nop5, DUBAI, Fs(2)Ket, MME1, Rlb1, Ttc1, CG6398, lov, Roc2, mthl1, bdwf,
Oda, CenG1A, RhoGEF3, Dph4, spidey, Ide, CG8180, Xe7, Rgl, mEFTs, nonC, CG15696, Ras85D, Ahcy, eIF3b, Nup75, CG13578, CG2006, lmgB, pkaap, apt, Sin3A, MCPH1, emc, CG4119,
RpL24, pnr, corn, x16, SMSr, Myc, Atg14, seq, CG2887, Fancm, Gfat2, ND-SGDH, CHOp24, Edc3, dmrt99B, Pef, lin-52, Ctr9, CG5504, Acyp2, CG18507, Syx16, CG14435, Tango2, fus,
CG9171, Tsp42Ed, CG9921, Sar1, asRNA:CR42254, CG4364, CG5885, CG32708, Mes2, CG5174, Uros1, Tango6, CG2915, CG4239, cato, Antp, rump, pths, RpL36, larp, Vps26, CG12698, CG11885, CG14641, mbt,
CG8298, car, CG31195, Boh2, Hel25E, Hml, Mppe, Sou, dock, B4, ND-B8, Cad74A, CG7849, Gp93, PNUTS, eRF3, Npl4, snf, Dph5, VhaM9.7-a, CG8673, trio, vers, Rpt3, CG6729,
betaggt-I, Non3, Pp1-87B, Creld, aPKC, Ibf2, CG4502, CG6066, CG17764, Mnt, alpha-Man-Ia, CG4151, mEFTu1, CG4198, CG4853, E(spl)m8-HLH, CG12822, CG33170, pum, RNaseX25, a6, Ogg1, RpS30, atl, ab,
cg, E(spl)mbeta-HLH, Rcc1, Rx, FBgn0031912, Ype, beg, Cpsf160, pzg, Ctl2, Spc25, CG14104, alph, Rel, CG10462, e(y)3, TRAM, Galphaq, sni, Atu, CYLD, CG43347, mam, sw, betaGlu,
Smox, CG32428, raptor, Rala, CG12744, yata, CG45263, sra, CG32856, CG8388, Mco1, qkr58E-1, Prosbeta2, fz4, Prosalpha1, CG5510, FBgn0032340, Syx1A, CG10011, rngo, Tcs4, Cp110, frc, FBgn0029899, dod,
CG10035, CG31717, sol, rho-4, mid, MED18, insb, B-H1, Fbxl4, side-V, Hsp67Ba, TyrRS, trx, ATP7, sas, CG32486, senju, Moca-cyp, GalT1, wuho, rush, E(bx), Pomp, Epp, CG15876,
CG9915, Ing3, Scm, aly, CG8010, CG4098, Ptpmeg, His2Av, RpL34a, TrpRS, mei-38, FBgn0000409, RpLP2, RpL13A, Tango10, Rbfox1, Cpes, CG7564, CG32576, lncRNA:CR42862, sky, Caper, Mob2, sqd, Scamp,
Nup153, Atg17, CG9067, Wnt4, CG32679, CG12985, MESR4, Nmdmc, Sf3b1, ref(2)P, CG8312, out, CG16813, IPIP, His4r, bnl, CG11362, CG5262, ND-ASHI, RhoGAP54D, Lasp, MCTS1, Kdm2, ck, Ald1,
CG9436, CG9018, nullo, CG4004, CR30409, ara, CG14795, cana, CG14411, CG18853, CG15317, akirin, NimC4, Fign, CG12239, Tsp86D, CG18809, CG2924, mgl, Rab21, CG9426, CG13326, Vmat, glec, l(2)34Fd,
PolE4, Usp30, Spt, FBgn0032915, CG6791, Doa, CG8617, kri, milt, Snm1, Nadk1a, gzl, GstD11, Adss, Toll-6, nSMase, MED30, Picot, CycB, Septin4, RpL28, Ran, CG5835, CG8003, Atac3,
CG14561, gb, sc, CG10516, ClpX, CG7101, CG15625, row, tei, Ptp4E, Gug, Tab2, ttm50, Inx3, Xrp1, heph, Gk1, CG3862, TM9SF2, kel, Fit2, CG14647, pyd, Fnta, IFT57,
CG32276, CG4970, CG15514, Rad60, bbg, CG2765, CG8788, CG3420, Alg7, Urod, Pde11, ntc, CG13921, CG1324, CG18540, Nrd1, GCS2beta, Pabp2, Rcd2, Ykt6, CG9705, Mybbp1A, CG14130, ergic53, CG15019,
FBgn0004009, achi, CG7724, IKKbeta, mtgo, Baldspot, HIPP1, amos, wech, Nak, CG2701, Rab11, galla-1, par-6, FBgn0259704, srl, Cdep, CG18273, CG4537, CG18749, Jasper, CG13751, rod, FBgn0019948, Or85f,
CG9003, La, MESK2, CG34136, Orai, Pdrg1, Axs, pb, hig, tho2, ham, CG13895, ASPP, Trf4-1, Galphas, CG5346, Vps15, CG34150, Pi3K92E, Chc, Prosalpha1R, CG14207, Cfp1, CG12702, CG7275,
rib, Son, Tsp42Ee, pie, Nrg, Mkp, CG4455, CG1785, CG14657, SNF4Agamma, MFS14, Slbp, tal-2A, CG9135, RpS8, ey, H15, CG17002, CG3223, CG11403, Cnx99A, CG17776, jing, disco, CG5902,
Frl, CG5715, RpL3, CG42488, CG2865, dlp, Rbp1-like, FBgn0034967, MAPk-Ak2, CG33932, CG12948, nocte, CG15535, snama, Pepck1, tank, wts, CG2116, CDK2AP1, Egfr, RecQ5, vap, Caf1-55, CkIalpha, Doc3,
Ptip, CG9992, mew, cmet, RpL24-like, AlkB, Fer1HCH, CG13384, Pp4-19C, Alg9, Trmt61, CG1504, Fili, CG10347, spdi, lncRNA:CR32582, eIF3g1, Dhdds, dpr20, kn, wapl, odd, CG15071, Clp, gcm,
Mlc-c, Reps, Pbp49, CG3097, lolal, Tsp97E, CG13364, upd1, Gp210, ND-18, CG10286, HP1D3csd, mael, ph-d, CG34164, Ubx, CstF64, Arp8, Socs36E, Lapsyn, RpS14a, CG7341, CG15343, Polr2C, FBgn0033466,
CG6845, Gapvd1, pen-2, 14-3-3epsilon, Rh5, spag, bi, wmd, Srp19, CG31606, Fbl6, FBgn0031842, qkr58E-2, Dlc90F, Sec24AB, CG33695, Pask, CG14785, FBgn0005630, CG17078, Sgsh, E2f2, cerv, l(3)L1231, nesd,
Wdr62, melt, CCT5, RpS7, Tak1, Chrac-16, dlt, CG5808, CG4229, fand, Arms, CG13760, Tnpo-SR, CG12182, Tgs1, FBgn0037636, Ccm3, cert, janA, ben, sisA, MED25, TAF1B, Spindly, CG16989,
tkv, yem, fkh, Smu1, Sry-beta, mask, CG7600, mir-277, Fur1, Fit1, Dlic, cindr, Fpgs1, CG9114, CG1888, Taf13, DCTN4-p62, Brr2, Asx, dan, CG8516, hzg, Mgat2, Vha100-2, vg,
CG32195, klar, REPTOR, mars, CG15725, Vps39, Alh, su(sable), hry, CG7376, CG30016, CG15484, TMEM216, KP78a, eyg, CG5828, bin3, Itpr, Uch, CG32573, CIAPIN1, Sfxn2, CG4332, CG1943, CG44774,
CG15432, U4-U6-60K, Vamp7, Cap-G, Vinc, Dtg, Pdk1, CG8578, Stat92E, Hipk, inc, gt, CG31626, stumps, CG13217, mRpS17, raskol, step, CG5087, Dhx15, CCT7, l(3)76BDm, CG14990, CG11777, Graf,
FBgn0265434, CG8773, CG10565, CG13398, COX5A, gogo, Nf1, FBgn0086901, mRpL47, Elp4, PolrMT, SmE, pcx, Shrm, CNBP, CG4766, CG43901, Psf3, Ubqn, CG4318, RpS9, CG3436, CRIF, RhoGAPp190, Elba2,
dpy, Srrm1, cnn, l(2)k05819, unc-119, Pgant5, CG4949, Dop2R, cno, CdGAPr, CG15375, CG8478, Asap, CG43658, Fas3, ro, CG32590, CG5273, CG10731, bnb, RpL23A, awd, Sec61alpha, RSG7, FBgn0000054,
CG7914, bug, CG15742, pyr, RnpS1, ACXD, Stt3B, ebi, Hil, caup, Atpalpha, MEP-1, kibra, Sec24CD, lds, MCU, CG13876, Raf, opa, Nepl7, brat, Br140, CalpA, Cyp1, RpS6,
CG34376, CG31125, CG6282, CG31908, CycE, CG15814, Pten, Ndc80, Hs2st, fra, CG6891, not, CG11178, CG14312, CG31743, RanBP3, mor, Kpc2, hng2, Smr, ewg, pygo, CG31635, Pfdn6, CG33309,
CG1542, CG9837, Acsl, koi, CG34007, tws, Taf4, Cdk9, cos, temp, DNAlig1, Ypel, CG17065, CG15429, Pink1, Smyd5, Vps2, kuk, r, CG3902, btsz, ptc, beta-Spec, Hsp110, Rpt6,
CG17977, pbl, ac, PGAP3, CG17219, Bap55, CG14974, tara, Sec6, l(3)psg2, Karybeta3, CG5126, SWIP, Trc8, GATAd, RpL37-1, CG31688, sdk, RpL32, MED20, scra, phtf, CG13097, zfh1, link,
coro, csw, tef, CG2076, Mocs2B, crp, CG5555, RpL26, PI31, Gmd, sfl, Vhl, Trf, Brd8, Srp14, mdu, SPoCk, CG5946, Pgam5, esc, Ttc19, grh, Ance-5, Pif1, SIFaR,
DCP1, Ttc7, CG14787, CG6136, Set, FBgn0028336, CG6325, PCNA, botv, eIF2Balpha, Argl, Tailor, CG32037, CG17834, CG2201, CG10494, CREG, CG42518, TM9SF3, CG4598, CG31122, Snx16, Ptp10D, mirr, ktub,
Nab2, dgt4, CHES-1-like, rogdi, CG32625, Mi-2, CG34288, Trap1, Nasp, CG11247, CG7326, Mdh2, mrn, Usp10, Cam, Sec61beta, pita, dj-1beta, vimar, CG7182, Hmt4-20, Art7, z, CG16952, CG18404,
Gmppa, Acf, mre11, CLIP-190, FBgn0267912, CG1492, Epg5, CG11122, hts, Gs1, zf30C, SppL, tna, FBgn0000497, Atet, Rpn3, peg, RpS28-like, CG4404, CG8837, fs(1)Yb, sim, CG6592, CG11263, CG30159,
Rb97D, Coa7, mof, CG2260, HP5, sna, CG11523, grsm, Nt5a, Rpn2, Pi3K68D, CG3760, RpS28a, Mob4, Tom, Mid1, ctp, Camp, Vha16-1, Cdc23, Ant2, cad, CG6695, l(2)k01209, nito,
CG42238, Chd1, dUTPase, esn, Iswi, CtsF, CG3216, CG14892, Nadk1b, ND-B14.5B, mRpL30, jb, bves, CG13501, dib, Mettl14, CG8097, Rab23, Cog1, CG15629, e(y)2b, rig, cnc, Mrtf, pcs,
exex, SCCRO4, Cdc6, TfIIFalpha, EMC6, oys, dally, CG30403, mRpL13, Hsp60A, Kyat, CG33474, RpS28b, Cep97, ssp3, Drep2, Orc4, CG6650, moi, sktl, IFT46, CG15743, FBgn0025806, l(1)G0469, SoxN,
tok, CG5033, Dmtn, mago, tal-3A, Ufd1, Psa, FBgn0250876, toc, Top1, dve, sn, FBgn0261613, mrt, Cap-H2, CG1578, Rev1, CG7556, Not10, Ube3a, cpb, CG17068, M6, geko, Pitslre,
CG2889, Past1, CG31637, rho-7, CG15525, mRpL17, CG12081, CG14683, mus304, CG14440, shtd, Prosbeta1, cav, CG30108, CG42245, qm, CG9281, CG7646, CG4612, CG15628, Pym, CG14757, grn, FBgn0004364, snz,
Ripalpha, msl-2, FBgn0003732, CG9902, epsilonCOP, CG9386, Hph, Liprin-beta, CG13465, CG3149, CG15252, Paip2, TTLL4B, Mks1, CG3337, CG5412, CrebB, CtBP, sotv, Pde8, run, sro, Mabi, His3.3B, ZnT63C,
dnk, asp, MFS18, CG7523, CG15643, CG10616, FBgn0036998, AP-1-2beta, qless, caps, CG42542, CG9945, mon2, Cdk7, ksh, VepD, CG12811, CG30378, lili, wake, Calr, orion, Fcp3C, Obp47b, CG12713,
GC1, CG13551, Nse4, kis, CG6700, Tctp, Magi, Rpn12, RpL22, jigr1, sick, Irp-1B, sip1, en, Fbxl7, nis, Ntf-2r, Jon65Ai, Smyd4-1, CG8675, Dll, Unc-76, Hsepi, Nup44A, halo,
SNRPG, CG31021, CG1637, CG3587, qkr58E-3, CG9215, Tre1, Or42b, CG5098, Dab, ebd1, CG33144, Myb, Lamtor1, CG33792, COX7C, CG42240, dpn, CG12974, alien, CG10576, mRpL16, hb, CG3008, Con,
Dhc36C, oaf, S6k, fs(1)Ya, ssx, Smg5, CG11825, PPP4R2r, kuz, coil, CG16985, CG33523, CG5235, FBgn0083984, strat, Tao, Ubc6, Gr5a, Ubc7, Septin5, lncRNA:CR30055, faf, Spt7, Dref, Gba1b,
Mvk, Lim1, Arl2, CG9636, Pfrx, CG11596, CG6171, tacc, Ndf, Su(var)2-10, CG7130, FBgn0024977, BRWD3, erm, btd, CG43759, CG17841, gro, Top3beta, LanB2, svp, RhoGAP18B, mRpL21, NTPase, Opbp,
mnb, fz3, Pus10, ball, Uev1A, cdi, Usp15-31, CG4702, dhd, Atx-1, maf-S, CG14488, noc, osa, Rab27, Kat60, Ctu2, ph-p, CG9682, CG3071, l(2)gd1, Taf10, CG11672, Pstk, tth,
shot, PolA2, Rho1, Tmem18, CG30105, Rrp42, vir, yellow-f2, CG8176, Der-1, Pli, CG31957, CG31917, Pgant7, CG12379, CG17625, Sys1, m-cup, Prp40, SC35, E(spl)malpha-BFM, CG6329, mRpL41, Nazo, Patr-1,
pcm, CG14441, Tsp39D, Prp3, CG12773, CCT6, CG2182, ninaG, UQCR-C1, ifc, ems, Svil, Pka-R1, CG9166, CG18259, Snap29, Rpp20, Su(z)12, Ehbp1, scramb2, RYBP, peb, subdued, Sema2a, HLH4C,
Ssdp, Shawn, Tip60, Nrt, Rad1, Isha, CG13029, prtp, Kap-alpha1, KdelR, lmgA, CG14937, Lar, CG13484, BORCS6, mRpS31, CG32832, Pgant9, CG3430, Prx6b, CG7728, Nin, RabGGTb, CG13690, egh,
clu, CG10151, mEFG1, APC4, Lrpprc2, FBgn0031821, Sting, Rtc1, HDAC1, Sik3, MED19, Ccdc114, klu, meso18E, CG34183, Tango14, Sfmbt, slv, Tfb1, CaBP1, CG30161, Nhe2, psidin, CG11882, repo,
CG8841, ftz, SdhC, pad, Sox21b, CG9784, CG4975, CG2246, cact, CG3253, Gclc, siz, Sps1, Pc, CG12909, mthl2, Tpt, slgA, Polr2H, shg, arm, dor, Dfd, CG18766, CG14434,
l(3)neo43, g, CG4984, AnxB9, SkpB, CG11779, tyf, Mkrn1, gudu, ct, CG14135, nerfin-1, l(1)G0289, scrib, RpS19a, Fatp1, Spt-I, FBgn0002607, Spt6, fl(2)d, Cul5, IntS4, CG3626, FBgn0041203, goe,
eRF1, CG4382, dmpd, RfC3, rno, CG30344, CG15459, rin, Rab39, FBgn0037645, Lsm12a, Gyc76C, CG2691, CG11857, fs(2)ltoPP43, CG8079, udd, Atg7, Moe, Bub3, Ctr1A, CG8929, hid, lva, Pus1,
tej, hh, Ns3, FBgn0262735, Vps52, CG32772, Act42A, X11L, AlaRS, CG33253, FBgn0001981, AspRS, wap, for, CG15892, CG15443, shn, Tpi, pros, so, sordd2, CG15073, Ip6k, FBgn0021818, CG13084,
CG32767, VhaPPA1-1, pio, Zmynd8, RASSF8, CG13609, laza, mRpL53, FBgn0015324, CG2712, pod1, kek5, Hsdl2, Rok, Cpsf6, CG6465, CG33229, Brd, Vha68-1, l(3)neo38, CG14711, ago, CG33155, Taz, CG14710,
TP53INP, Cf2, Vps8, CG11382, Awh, Tfb4, Naa15-16, Ac3, Phs, aru, mRpS23, Invadolysin, CG13739, Orct2, nvy, CG11134, CG1513, RpLP0, Gli, MagR, wac, Hs6st, CG16812, C15, kay,
FBgn0030737, Sirt2, CG15160, Jra, CG1360, mad2, Zcchc7, Rbf, JhI-21, Ama, Larp4B, CadN, sad, rt, hang, CG13933, dwg, Cortactin, CG12121, E(Pc), CG2909, Corp, CG5757, Rubicon, al,
dmt, mir-8, Diap1, IntS8, RpLP0-like, ap, unc, croc, CG11018, Kpc1, aay, Tmep, vvl, Klp67A, CG11601, rdgA, ScpX, Dim1, FBgn0029173, Agpat4, GstE14, Uba1, E(var)3-9, boi, CG33679,
Sema1a, CG30389, CG11679, ast, Sk2, Scsalpha1, pr, CG10602, eff, CG43980, Rga, GatC, CG18661, sordd1, PAN3, tex, CG14492, Naa30A, sel, eIF4E6, pan, Dek, CG15803, Xrcc2, CG32640,
ind, Hira, CG43394, CG9257, Atat, trbd, Rpn6, CG12896, FBgn0259705, CG7879, FBgn0053251, jvl, CG12096, Smurf, ush, htl, Ranbp21, cyst, Rab40, pnut, CG13667, CG8043, CG42375, Cbp80, sv,
phu, fy, skl, CG2310, Acn, MED28, PolH, RtcB, Df31, dom, fne, Rtnl1, FBgn0261593, AP-1gamma, CG11030, Sf3b3, unc-5, Hakai, kud, mute, rept, Tsp42Ea, Gdi, spri, nrv2,
CycT, CG31999, SKIP, twin, CG16815, RpL6, Lhr, CG10195, rho, CG7218, FBgn0013984, Mccc2, FBgn0053092, sano, CG33233, Lrch, Rift, CG7878, CG5793, SERCA, CG32313, rdx, Spn88Eb, Zpr1, Hr39,
CG9393, Hsc70-4, mip130, Ptpmeg2, glo, Vha55, mri, Pep, CG34224, Krn, CG32066, homer, Nf-YC, RhoGEF2, Pbp95, scny, e(r), p53, nudE, Stt3A, FBgn0035416, Tsp3A, CG1910, Fer2, sprt,
RpL7, Csp, Pvf3, CG6961, CG13096, Rip11, FBgn0019886, Mccc1, MAN1, gish, Ppcdc, exu, Saf-B, Khc-73, CG13894, salm, Unc50, cic, l(1)sc, CheA29a, BthD, Spp, CG1737, CG13692, PIG-K,
Coq4, smg, Pak, l(3)05822, Dp1, CG31229, Elys, stet, Mau2, CG6294, Sirt1, Hinfp, Sptz, Lam, egr, SmB, schlank, mura, eIF4E1, CG17597, klg, eIF1, mRpL42, flfl, nAChRbeta3,
mr, ckn, CG31064, CG4660, Usp1, Fancl, nod, Dscam1, CG3792, drm, Rbf2, hth, nkd, Vha14-1, PolA1, CG1074, Lmx1a, PolG2, Polr1E, sesB, Sumo, Rbbp5, RpL41, CG32533, Drak,
Cmtr1, CG3939, l(1)G0004, Chi, CenB1A, cactin, Paris, Dp, amrt, CG7791, Tim17b2, CG6191, GlcAT-P, PhKgamma, fmt, Nup50, nub, Wbp2, CG10803, Sfp24F, pck, Gcna, l(2)k14505, Src64B, Act5C,
Wsck, CG5149, CG16863, CG13423, Mmp2, Sap-r, mud, CG10802, Nop10, Uck, Npc2e, CG8281, Tgt, ppl, stx, CG34132, Sym, timeout, Rbcn-3B, CG42748, smo, CG10561, Dis3, CG11699, CG6966,
mip120, olf413, Nup54, Tnks, oc, Arl6IP1, AIMP1, ana2, ATPsyndelta, danr, Xxylt, Trxr1, Ppa, CG11151, Ars2, CG3184, otk2, mod(mdg4), CG13917, bon, lncRNA:CR46499, CG31650, CG8032, Ku80, RpL9,
CG30430, CG33158, tld, PIG-U, lncRNA:CR9162, BTBD9, CG9577, Bub1, mRpL32, CG5013, Dd, mkg-p, Mvb12, RhoBTB, CG13712, Rbm13, Orp8, CG14427, Mkk4, l(3)73Ah, DCTN1-p150, scat, Hus1-like, RpLP1, mahe,
Mapmodulin, CG4452, lace, CG7884, mRpS28, conv, CG6299, bnk, Socs16D, CG31141, mRpL2, DnaJ-H, sle, Vps36, Bap60, unk, CycB3, Atxn7, CG13392, puml, Ilk, CG3558, CG30394, hob, CG10939,
baf, CG31510, unc-104, RpL10Ab, CG31224, Vps29, FBgn0005592, lectin-22C, key, Gbeta13F, msl-1, roq, Su(H), Lrr47, Taldo, CG8861, ND-15, hay, CG7222, EcR, N, Zasp52, Prosap, CG12818, TrxT,
c12.1, Cka, mtSSB, eIF2D, Cisd2, twi, CG14891, CG10026, Reph, dmGlut, Tmf, CSN3, Psc, CG8112, chif, Ice1, asl, Mtch, dpr14, CG7083, CG14220, Pglym78, EndoGI, mTerf5, wcy,
CG31388, CG3847, CCT2, muskelin, Hr4, ttv, stwl, spoon, scyl, CG33672, Svip, AP-2alpha, CG31460, dikar, Klp10A, Trpml, Oga, Cks85A, Hacd1, CG12253, smid, Cph, CG3505, ND-MNLL, CG14036,
Ten-m, myd, CG1103, CG2931, pds5, Sec23, FucT6, Lint-1, ave, eve, Rack1, CG5194, CG34140, FBgn0011241, Ziz, CG3356, CG9515, Bap170, bmm, Eaf, Sox102F, mir-ban, CG31710, Diedel, ovo,
CG17717, br, slp1, cpa, Txl, FBgn0000556, CG2519, CG42724, Obp99b, ssh, PRL-1, Pdp, trsn, Seipin, CG3632, CG5886, tou, rictor, Ced-12, CG3061, bsk, G9a, Larp7, Tim8, RtGEF,
CG31301, gsb-n, Dhod, CG1142, CG12204, bowl, Rcd4, CG10904, mms4, CG3919, Hmbs, Ufm1, CG3777, Tsp96F, ClC-c, Cpr, CG11504, HGTX, BCL7-like, Tm1, RIC-3, Lint-O, swm, CG31683, CG15771,
SecS, pnt, Dredd, CG18596, kermit, wrd, CG12935, Klp3A, Sur-8, CG2247, FBgn0033359, CG1662, CG15480, CG11961, CG1416, FBgn0053139, mtsh, Cbp20, Capr, hep, CG17612, mbf1, msi, skd, CG1265,
Torsin, Hcs, Nf-YB, CG1486, Mcm2, Inx2, Usp39, CG2145, fog, CG7484, nsl1, CCT4, Pgant3, Galphai, CG1663, SelR, CG14650, Mst85C, Nup154, Lipt2, Rab2, CG12112, Kdm5, uzip, Vps13B,
CG34179, CG1951, Nsf2, IntS10, Ubc10, Rs1, CG34174, dbr, Eb1, PpD3, CG8188, MAGE, Ak2, FBgn0052226, CG15706, VhaSFD, RNaseZ, Dh44, Btk, CG3556, tey, CG5131, chic, CG13339, Rcd-1,
Ythdc1, CG8306, Tnpo, lab, ctrip, CG13427, Ncoa6, f, CG3407, rpr, CG11052, CG5966, ec, CG13003, Optix, ari-1, Tmhs, RasGAP1, FBgn0041161, Nop17l, bap, srp, woc, Hacl, ms(3)K81,
sll, CG9406, CG7488, dmrt11E, Wdr82, Samtor, Scr, HDAC6, CG15602, Doc2, CG1575, luna, Pop4, CG3349, aurA, Sf3b6, PGAP1, CG6707, DnaJ-60, CG13603, spi, Poxn, CG12730, Ugt316A1, CG18132,
Ilp6, Tim9b, CG14882, CG14050, bun, Alr, Ssl1, Alg14, Spg7, tant, Mef2, HmgD, CG15717, Keap1, FBgn0262511, Tim10, Mms19, Art8, CG5114, CG34290, Flo2, CG1847, S6KL, BckdhA, CG15601,
FBgn0011571, Gclm, bou, CG2225, Syx17, eIF3l, 14-3-3zeta, vri, px, Nedd4, eIF2Bepsilon, kra, C3G, Buffy, AGO2, Trx2, CG12581, Sema2b, ThrRS, trbl, okr, vig2, imd, MESR3, T48,
HDAC3, dar1, Ndc1, Fim, CG12986, gammaCOP, Arp6, CG3038, CG8149, CG13775, CG13926, CG11737, CG5445, Glg1, Aduk, pico, SkpA, Fem-1, Gga, COX7A, CG8026, CG30020, PsGEF, CG8206, CG9205,
Usp16-45, CG5989, Rab8, Hmgs, comm, Diap2, CG9853, nej, Crag, Taf10b, mbc, CG33981, tup, lig, Cyp308a1, CG30015, hkb, vsg, mio, ced-6, Pex12, qtc, Fkbp12, RanBPM, beat-Ia,
BBS1, Ent1, EloB, BobA, Rrp4, Det, alpha-Man-IIa, CAP, His3.3A, glu, l(1)10Bb, CG15701, Madm, Nlp, CG7059, CG8414, zld, Cubn2, CG42371, y, CG32638, CG42699, chrb, Mat89Ba, Bicra,
FBgn0259195, CG11149, Ulp1, CAH7, Art4, CG2124, Idh3a, RapGAP1, bab1, pit, CG31516, Efa6, DIP2, regucalcin, drongo, knrl, sut1, hyx, CG3638, BEAF-32, CG15117, rux, Bre1, UGP, OstDelta,
Hgsnat, CG6999, Indy, DAAM, nuf, prd, Cdc27, CG32641, mRpL39, dunk, Pits, FBgn0261548, angel, HemK2, CG16721, FBgn0050118, amn, Kdm3, CG11050, TFAM, CG14478, trn, CG34299, AGBE, Mpp6,
CG8366, hop, ras, trh, SMC3, CG9288, FBgn0033059, CG5116, CG14212, CG4042, CG32235, CG3434, unc-4, CG14545, tll, Notum, Best1, veil, ebd2, CG8173, fj, bib, insc, alphaTub84B, bonsai,
CG18549, fln, CG12016, Arp3, ohgt, TTLL12, CG9536, yellow-e3, Ufl1, gprs, FBgn0035411, CG13713, Adar, Rac2, CG9578, CG44838, AcCoAS, CG5934, CG42637, slmo, Taf1, Amun, jar, Sod2, Roe1,
UQCR-14, CG12177, wgn, phyl, IntS2, Rrp46, baz, CG11417, Rrp5, CG3281, Wnt2, CG2186, Pcif1, emb, Atg13, CG5880, CG8389, FoxK, a10, fz2, Bka, CG30122, Snx3, pug, Asator,
l(2)37Bb, CG12054, Saf6, CG16903, MTA1-like, ND-19, Rpn11, cv, CG4611, Zip99C, Snx27, sob, Tpr2, CG8031, CG15891, Nelf-A, CG4049, eg, eIF6, Osi17, gukh, mira, CG6983, CG4360, HnRNP-K,
Slh, fwd, CG11791, bru3, dsx-c73A, bocks, hng1, Rad51D, CstF50, Oatp74D, CG3732, bdg, nmo, msl-3, stck, Mvl, Prim1, Rab14, Trim9, CG31523, Prosalpha6, Takl2, mRpL35, dy, put,
CG7332, AsnRS, CG4553, Pino, capt, Brca2, numb, Traf4, Tomosyn, CG32163, dpr2, CG11975, COX6B, CG13898, CG2126, Rab35, zen, Pop1, Ugt36A1, CG16717, CG9154, garz, Dpit47, Med, CG33203,
Nsun2, CG34117, ND-PDSW, eIF3f1, CG12010, CtsB, fax, Arp53D, CG11123, Drat, Cont, E(spl)m4-BFM, CG10435, Rab7, Ocho, usp, CG14506, ena, FBgn0036660, ttk, CARPA, Acer, CG6788, uif, DCTN6-p27,
CG9168, eIF3h, Sap30, 128up, CG2604, sba, CG32280, Pgd, pn, CCKLR-17D3, Trl, loco, SdhAL, mth, ex, dpp, wun2, CG8613, chn, Kap3, CkIIalpha-i1, CG13369, Nca, CG13784, CG7966,
Mul1, FBgn0086899, phol, Abd-B, CG32176, fs(1)h, Grip75, EloA, CG2004, NAT1, CG5569, CG3618, mRpL23, sqh, yps, Spps, mRF1, prim, bora, Mic26-27, Evi5, slim, lqf, dome, shi,
spas, vn, alpha4GT1, Trmt112, l(3)mbt, Fmr1, Tollo, SLIRP2, Cep135, spdo, D2hgdh, CG32369, CG7156, Atg16, bchs, FBXO11, mys, Pp2C1, Tim9a, Rca1, Jupiter
